Curated chemical-gene interactions, Comparative Toxicogenomics Database
Organism: Bos taurus

The compound results in decreased activity of protein:
- GSK3B (PMID 19486905)

Compound: SB 216763 (MeSH C417521)
